6-methoxymellein biosynthesis

Source: MetaCyc pathway diagram

Processes:
1. NADPH + acetyl-CoA + 4 malonyl-CoA + 5 H+ => H2O + 4 CO2 + NADP+ + 5 coenzyme A + 6-hydroxymellein
   catalysed by: 6-hydroxymellein synthase (needs or is activated by Cu2+, coenzyme A, 2-chloroethylphosphonate, ethene, buthionine sulfoximine) (inhibited by p-chloromercuribenzoate, iodoacetamide, cerulenin, N-ethylmaleimide, Hg2+)
2. 6-hydroxymellein + SAM => 6-methoxymellein + SAH + H+
   catalysed by: 6-hydroxymellein-O-methyltransferase
3. H+ + acetyl-CoA + 2 malonyl-CoA => triacetate lactone + 2 CO2 + 3 coenzyme A

Identifier: PWY-4922
